Organism: Homo sapiens

Complexes listed under this subunit:
[this subunit] x4 [PDB; PDB:8w0u, PDB:8w0t, PDB:8w0z]

Subunit: ACADL